OlsB (olsB, PA4350)

Organism: Pseudomonas aeruginosa PAO1
Location: Cytoplasmic
General function: membrane lipid biosynthetic process